Curated chemical-gene interactions, Comparative Toxicogenomics Database
Organism: Mus musculus

The compound results in increased phosphorylation of protein:
- Gsk3b (PMID 34477289)

Interactions in context:
- 6-chloro-2,3,4,9-tetrahydro-1H-carbazole-1-carboxamide inhibits the reaction [the compound inhibits the reaction [Zearalenone results in increased activity of GPT protein]] (PMID 36161741)
- the compound inhibits the reaction [Zearalenone results in increased activity of GPT protein] (PMID 36161741)
- 6-chloro-2,3,4,9-tetrahydro-1H-carbazole-1-carboxamide inhibits the reaction [the compound promotes the reaction [Zearalenone results in increased expression of HMOX1 protein]] (PMID 36161741)
- the compound promotes the reaction [lipopolysaccharide, E coli O55-B5 results in increased expression of HMOX1 protein] (PMID 34477289)
- the compound promotes the reaction [Zearalenone results in increased expression of HMOX1 protein] (PMID 36161741)
- 6-chloro-2,3,4,9-tetrahydro-1H-carbazole-1-carboxamide inhibits the reaction [the compound inhibits the reaction [Zearalenone results in increased expression of IL1B protein]] (PMID 36161741)
- the compound inhibits the reaction [lipopolysaccharide, E coli O55-B5 results in increased expression of IL1B protein] (PMID 34477289)
- the compound inhibits the reaction [Zearalenone results in increased expression of IL1B protein] (PMID 36161741)
- 6-chloro-2,3,4,9-tetrahydro-1H-carbazole-1-carboxamide inhibits the reaction [the compound inhibits the reaction [Zearalenone results in increased activity of MPO protein]] (PMID 36161741)
- the compound inhibits the reaction [lipopolysaccharide, E coli O55-B5 results in increased secretion of MPO protein] (PMID 34477289)
- the compound inhibits the reaction [Zearalenone results in increased activity of MPO protein] (PMID 36161741)
- 6-chloro-2,3,4,9-tetrahydro-1H-carbazole-1-carboxamide inhibits the reaction [the compound promotes the reaction [Zearalenone results in increased expression of NFE2L2 protein]] (PMID 36161741)
- the compound promotes the reaction [lipopolysaccharide, E coli O55-B5 results in increased expression of NFE2L2 protein] (PMID 34477289)
- the compound promotes the reaction [Zearalenone results in increased expression of NFE2L2 protein] (PMID 36161741)
- 6-chloro-2,3,4,9-tetrahydro-1H-carbazole-1-carboxamide inhibits the reaction [the compound inhibits the reaction [Zearalenone results in increased phosphorylation of NFKBIA protein]] (PMID 36161741)
- the compound inhibits the reaction [lipopolysaccharide, E coli O55-B5 results in increased phosphorylation of NFKBIA protein] (PMID 34477289)
- the compound inhibits the reaction [Zearalenone results in increased phosphorylation of NFKBIA protein] (PMID 36161741)
- 6-chloro-2,3,4,9-tetrahydro-1H-carbazole-1-carboxamide inhibits the reaction [the compound inhibits the reaction [Zearalenone results in increased phosphorylation of RELA protein]] (PMID 36161741)
- the compound inhibits the reaction [lipopolysaccharide, E coli O55-B5 results in increased phosphorylation of RELA protein] (PMID 34477289)
- the compound inhibits the reaction [Zearalenone results in increased phosphorylation of RELA protein] (PMID 36161741)
- 6-chloro-2,3,4,9-tetrahydro-1H-carbazole-1-carboxamide inhibits the reaction [the compound inhibits the reaction [Zearalenone results in decreased expression of SIRT1 protein]] (PMID 36161741)
- the compound inhibits the reaction [Zearalenone results in decreased expression of SIRT1 protein] (PMID 36161741)
- 6-chloro-2,3,4,9-tetrahydro-1H-carbazole-1-carboxamide inhibits the reaction [the compound inhibits the reaction [Zearalenone results in increased expression of TNF protein]] (PMID 36161741)
- the compound inhibits the reaction [lipopolysaccharide, E coli O55-B5 results in increased expression of TNF protein] (PMID 34477289)
- the compound inhibits the reaction [Zearalenone results in increased expression of TNF protein] (PMID 36161741)

Effects on cell and tissue processes:
- the compound promotes the reaction [lipopolysaccharide, E coli O55-B5 results in increased activation of protein kinase B activity], in Mammary Glands, Animal (PMID 34477289)
- 6-chloro-2,3,4,9-tetrahydro-1H-carbazole-1-carboxamide inhibits the reaction [the compound inhibits the reaction [Zearalenone results in increased L-aspartate:2-oxoglutarate aminotransferase activity]], in Serum (PMID 36161741)
- the compound inhibits the reaction [Zearalenone results in increased L-aspartate:2-oxoglutarate aminotransferase activity], in Serum (PMID 36161741)
- 6-chloro-2,3,4,9-tetrahydro-1H-carbazole-1-carboxamide inhibits the reaction [the compound inhibits the reaction [[Zearalenone results in increased lipid oxidation] which results in increased abundance of Malondialdehyde]], in Serum (PMID 36161741)
- the compound inhibits the reaction [lipopolysaccharide, E coli O55-B5 results in increased lipid oxidation], in Mammary Glands, Animal, Leukocytes (PMID 34477289)
- the compound inhibits the reaction [[lipopolysaccharide, E coli O55-B5 results in increased lipid oxidation] which results in increased abundance of Malondialdehyde], in Mammary Glands, Animal, Leukocytes (PMID 34477289)
- the compound inhibits the reaction [[Zearalenone results in increased lipid oxidation] which results in increased abundance of Malondialdehyde], in Serum (PMID 36161741)
- the compound inhibits the reaction [lipopolysaccharide, E coli O55-B5 results in increased positive regulation of cellular extravasation], in Mammary Glands, Animal, Leukocytes (PMID 34477289)

Compound: corynoline (MeSH C487644)
